gadolinium chloride
Rattus norvegicus, Comparative Toxicogenomics Database, MeSH C038958

Gadolinium chloride results in increased expression of protein:
- Atf6, Ddit3, Eif2ak3, Ern1, Hspa5 (PMID 21198628)
- Mmp14 (PMID 12493575)

Gadolinium chloride affects the expression of mRNA:
- Atf4, Atf6, Ddit3, Hspa5 (PMID 21198628)

Gadolinium chloride results in increased expression of:
- Hamp, Il1b, Il6, Tnf (PMID 19721414)

Gadolinium chloride results in increased expression of mRNA:
- Mmp13, Mmp14, Mmp9 (PMID 12493575)
- Nos2 (PMID 15135310)

Gadolinium chloride results in decreased expression of:
- Hjv, Slc40a1 (PMID 19721414)

Gadolinium chloride results in increased activity of protein:
- Mapk1, Mapk3 (PMID 12493575)

Gadolinium chloride results in decreased expression of mRNA:
- Pdgfa, Pdgfb (PMID 14578756)

Gadolinium chloride results in increased splicing of mRNA:
- Xbp1 (PMID 21198628)

Interactions in context:
- gadolinium chloride promotes the reaction [perfluoro-n-nonanoic acid results in increased expression of ACOT1 mRNA] (PMID 22648072)
- gadolinium chloride inhibits the reaction [Carbon Tetrachloride results in increased expression of ACTA2 protein] (PMID 11408273)
- [gadolinium chloride co-treated with Fructose co-treated with Copper deficiency] results in decreased expression of ADGRE1 mRNA (PMID 25813056)
- gadolinium chloride promotes the reaction [[Fructose co-treated with Copper deficiency] results in decreased expression of APOB mRNA] (PMID 25813056)
- Acetylcysteine inhibits the reaction [gadolinium chloride results in increased expression of ATF6 protein] (PMID 21198628)
- gadolinium chloride promotes the reaction [Carbon Tetrachloride results in increased expression of BMP2 mRNA] (PMID 17158861)
- gadolinium chloride inhibits the reaction [[Triiodothyronine co-treated with Hexachlorocyclohexane] results in decreased activity of CAT protein] (PMID 12516873)
- gadolinium chloride inhibits the reaction [[Buthionine Sulfoximine results in increased susceptibility to Methimazole] which results in increased expression of CCL2 mRNA] (PMID 26177832)
- gadolinium chloride inhibits the reaction [[Fructose co-treated with Copper deficiency] results in increased expression of CCL2 protein] (PMID 25813056)
- [gadolinium chloride co-treated with Fructose co-treated with Copper deficiency] results in decreased expression of CD163 mRNA (PMID 25813056)
- gadolinium chloride inhibits the reaction [[Buthionine Sulfoximine results in increased susceptibility to Methimazole] which results in increased expression of CD163 mRNA] (PMID 26177832)
- [gadolinium chloride co-treated with Fructose co-treated with Copper deficiency] results in decreased expression of CD68 mRNA (PMID 25813056)
- [gadolinium chloride co-treated with Fructose co-treated with Copper deficiency] results in decreased expression of CD68 protein (PMID 25813056)
- gadolinium chloride inhibits the reaction [[Buthionine Sulfoximine results in increased susceptibility to Methimazole] which results in increased expression of CD68 mRNA] (PMID 26177832)
- gadolinium chloride promotes the reaction [perfluoro-n-nonanoic acid results in increased expression of CPT1A mRNA] (PMID 22648072)
- gadolinium chloride inhibits the reaction [[Buthionine Sulfoximine results in increased susceptibility to Methimazole] which results in increased expression of CXCL1 mRNA] (PMID 26177832)
- gadolinium chloride inhibits the reaction [[Buthionine Sulfoximine results in increased susceptibility to Methimazole] which results in increased expression of CXCL2 mRNA] (PMID 26177832)
- gadolinium chloride inhibits the reaction [Styrene results in increased expression of CYP1A2 protein] (PMID 18202523)
- gadolinium chloride inhibits the reaction [Phenobarbital results in increased expression of CYP2B1 mRNA] (PMID 10918498)
- gadolinium chloride inhibits the reaction [Styrene results in increased expression of CYP2B1 mRNA] (PMID 18202523)
- gadolinium chloride inhibits the reaction [Styrene results in increased expression of CYP2B1 protein] (PMID 18202523)
- gadolinium chloride inhibits the reaction [Styrene results in increased expression of CYP2B2 mRNA] (PMID 18202523)
- gadolinium chloride inhibits the reaction [Styrene results in increased expression of CYP2B2 protein] (PMID 18202523)
- gadolinium chloride inhibits the reaction [Trinitrobenzenesulfonic Acid results in decreased activity of and results in decreased expression of CYP2C11 protein] (PMID 18079364)
- gadolinium chloride inhibits the reaction [Styrene results in increased expression of CYP2E1 mRNA] (PMID 18202523)
- gadolinium chloride inhibits the reaction [Styrene results in increased expression of CYP2E1 protein] (PMID 18202523)
- gadolinium chloride inhibits the reaction [Styrene results in increased expression of CYP3A2 mRNA] (PMID 18202523)
- gadolinium chloride inhibits the reaction [Styrene results in increased expression of CYP3A2 protein] (PMID 18202523)
- gadolinium chloride inhibits the reaction [Trinitrobenzenesulfonic Acid results in decreased activity of and results in decreased expression of CYP3A2 protein] (PMID 18079364)
- gadolinium chloride promotes the reaction [[Fructose co-treated with Copper deficiency] results in decreased expression of CYP4A1 mRNA] (PMID 25813056)
- Acetylcysteine inhibits the reaction [gadolinium chloride results in increased expression of DDIT3 protein] (PMID 21198628)
- Acetylcysteine inhibits the reaction [gadolinium chloride results in increased expression of ERN1 protein] (PMID 21198628)
- [gadolinium chloride co-treated with Fructose co-treated with Copper deficiency] results in decreased expression of FASN mRNA (PMID 25813056)
- gadolinium chloride inhibits the reaction [[Buthionine Sulfoximine results in increased susceptibility to Methimazole] which results in increased expression of GPT protein] (PMID 26177832)
- gadolinium chloride inhibits the reaction [Vitamin A results in increased activity of GPT protein] (PMID 8627517)
- gadolinium chloride inhibits the reaction [[Buthionine Sulfoximine results in increased susceptibility to Methimazole] which results in increased secretion of HMGB1 protein] (PMID 26177832)
- gadolinium chloride promotes the reaction [[Fructose co-treated with Copper deficiency] results in decreased expression of HMGCS2 mRNA] (PMID 25813056)
- gadolinium chloride inhibits the reaction [Thioacetamide results in increased expression of HSPA1A mRNA] (PMID 12963478)
- gadolinium chloride inhibits the reaction [Thioacetamide results in increased expression of HSPA1A protein] (PMID 12963478)
- Acetylcysteine inhibits the reaction [gadolinium chloride results in increased expression of HSPA5 protein] (PMID 21198628)
- gadolinium chloride inhibits the reaction [Lipopolysaccharides results in decreased expression of IGF1 protein] (PMID 16522730)
- gadolinium chloride inhibits the reaction [Lipopolysaccharides results in decreased expression of IGFBP3 protein] (PMID 16522730)
- gadolinium chloride inhibits the reaction [[Buthionine Sulfoximine results in increased susceptibility to Methimazole] which results in increased expression of IL10 mRNA] (PMID 26177832)
- gadolinium chloride inhibits the reaction [perfluoro-n-nonanoic acid results in decreased expression of IL10 protein] (PMID 22648072)
- gadolinium chloride inhibits the reaction [Hexachlorocyclohexane results in increased expression of IL1A mRNA] (PMID 15025948)
- gadolinium chloride inhibits the reaction [Hexachlorocyclohexane results in increased expression of IL1A protein] (PMID 15025948)
- [gadolinium chloride co-treated with Fructose co-treated with Copper deficiency] results in decreased expression of IL1B mRNA (PMID 25813056)
- gadolinium chloride inhibits the reaction [perfluoro-n-nonanoic acid results in increased expression of IL1B protein] (PMID 22648072)
- [gadolinium chloride co-treated with Fructose co-treated with Copper deficiency] results in decreased expression of IL6 mRNA (PMID 25813056)
- gadolinium chloride inhibits the reaction [[Buthionine Sulfoximine results in increased susceptibility to Methimazole] which results in increased expression of IL6 mRNA] (PMID 26177832)
- gadolinium chloride inhibits the reaction [Lipopolysaccharides results in increased expression of IL6 mRNA] (PMID 12127824)
- gadolinium chloride inhibits the reaction [Thioacetamide results in increased expression of IL6 protein] (PMID 12963478)
- gadolinium chloride inhibits the reaction [[Buthionine Sulfoximine results in increased susceptibility to Methimazole] which results in increased phosphorylation of MAPK1 protein] (PMID 26177832)
- gadolinium chloride inhibits the reaction [[Buthionine Sulfoximine results in increased susceptibility to Methimazole] which results in increased phosphorylation of MAPK3 protein] (PMID 26177832)
- [Dimethylnitrosamine co-treated with gadolinium chloride] results in increased expression of MMP13 mRNA (PMID 12493575)
- SB 203580 inhibits the reaction [gadolinium chloride results in increased expression of MMP13 mRNA] (PMID 12493575)
- [Dimethylnitrosamine co-treated with gadolinium chloride] results in increased expression of MMP14 mRNA (PMID 12493575)
- SB 203580 inhibits the reaction [gadolinium chloride results in increased expression of MMP9 mRNA] (PMID 12493575)
- gadolinium chloride inhibits the reaction [Thioacetamide results in increased activity of MPO protein] (PMID 12963478)
- gadolinium chloride inhibits the reaction [Hexachlorocyclohexane results in increased activity of NFKB1 protein] (PMID 15025948)
- gadolinium chloride promotes the reaction [perfluoro-n-nonanoic acid results in increased expression of PPARA mRNA] (PMID 22648072)
- gadolinium chloride inhibits the reaction [Hexachlorocyclohexane results in increased activity of RELA protein] (PMID 15025948)
- gadolinium chloride inhibits the reaction [[Buthionine Sulfoximine results in increased susceptibility to Methimazole] which results in increased expression of S100A8 mRNA] (PMID 26177832)
- gadolinium chloride inhibits the reaction [[Buthionine Sulfoximine results in increased susceptibility to Methimazole] which results in increased expression of S100A9 mRNA] (PMID 26177832)
- gadolinium chloride promotes the reaction [[Fructose co-treated with Copper deficiency] results in decreased expression of SCD1 mRNA] (PMID 25813056)
- gadolinium chloride inhibits the reaction [[Fructose co-treated with Copper deficiency] results in increased expression of SREBF1 protein] (PMID 25813056)
- gadolinium chloride inhibits the reaction [Carbon Tetrachloride results in increased expression of TGFB1 mRNA] (PMID 11408273)
- gadolinium chloride inhibits the reaction [Carbon Tetrachloride results in increased expression of TGFB1 protein] (PMID 11408273)
- gadolinium chloride inhibits the reaction [Thioacetamide results in increased expression of TGFB1 mRNA] (PMID 15964588)
- [gadolinium chloride co-treated with Fructose co-treated with Copper deficiency] results in decreased expression of TLR4 mRNA (PMID 25813056)
- gadolinium chloride inhibits the reaction [[Buthionine Sulfoximine results in increased susceptibility to Methimazole] which results in increased expression of TLR4 protein] (PMID 26177832)
- [gadolinium chloride co-treated with Fructose co-treated with Copper deficiency] results in decreased expression of TNF mRNA (PMID 25813056)
- gadolinium chloride inhibits the reaction [Hexachlorocyclohexane results in increased expression of TNF mRNA] (PMID 15025948)
- gadolinium chloride inhibits the reaction [Hexachlorocyclohexane results in increased expression of TNF protein] (PMID 15025948)
- gadolinium chloride inhibits the reaction [Lipopolysaccharides results in increased expression of TNF mRNA] (PMID 12127824, 14687926)
- gadolinium chloride inhibits the reaction [perfluoro-n-nonanoic acid results in increased expression of TNF protein] (PMID 22648072)
- gadolinium chloride inhibits the reaction [Thioacetamide results in increased expression of TNF protein] (PMID 12963478)
- gadolinium chloride inhibits the reaction [Carbon Tetrachloride results in increased expression of UCP2 mRNA] (PMID 18314881)

Effects on cell and tissue processes:
- gadolinium chloride inhibits the reaction [[APP protein modified form co-treated with Buthionine Sulfoximine] results in increased cell death], in Hippocampus (PMID 24457011)
- gadolinium chloride results in decreased cell population proliferation, in Liver, Kupffer Cells (PMID 25813056)
- 6-Cyano-7-nitroquinoxaline-2,3-dione affects the reaction [gadolinium chloride affects regulation of synaptic activity], in Embryo, Mammalian, Spinal Cord (PMID 32410961)
- gadolinium chloride affects regulation of synaptic activity, in Embryo, Mammalian, Spinal Cord (PMID 32410961)
- gadolinium chloride inhibits the reaction [[Copper deficiency co-treated with Fructose] results in increased triglyceride biosynthetic process], in Liver (PMID 25813056)
